# Naluzotan hydrochloride (USAN)
KEGG drug D09359

[Properties]
Formula: C23H38N4O3S. HCl
Exact mass: 486.2431
Mol weight: 487.10

[Efficacy]
Antianxiety, Antidepressant, Serotonin 5-HT1A receptor agonist

[Targets]
HTR1A

[Pathways of the targets]
Neuroactive ligand-receptor interaction (hsa04080)
Serotonergic synapse (hsa04726)

[Class]
Neuropsychiatric agent
DG01483  5-HT1A-receptor agonist

[Classification]
Drug groups > Neuropsychiatric agent > DG01483  5-HT1A-receptor agonist > DG01279  Naluzotan
Target-based classification of drugs > G Protein-coupled receptors > Rhodopsin family > Serotonin > HTR1A

[Comment]
Treatment of depression and anxiety disorder
Chemical structure group: DG01279

[Cross-references]
CAS: 740873-82-9
PubChem: 96026039
LigandBox: D09359
